LINC00477 (Homo sapiens): relations recorded in Comparative Toxicogenomics Database

LINC00477 is affected by Resveratrol [PMID 23557933]; S-(1,2-dichlorovinyl)-L-cysteine [PMID 35811015]; aflatoxin B1 [PMID 27153756]; benzo[a]pyrene [PMID 27901495]; fonofos [PMID 22847954]; lipopolysaccharide [PMID 35811015]; parathion [PMID 22847954]; terbufos [PMID 22847954]; valproic acid [PMID 29154799].